Candidate Homo sapiens genes, from OCR of the figure and alias matching: VIT, IL1B, TLR2, CRP
Candidate Mus musculus genes, from OCR of the figure and alias matching: Vit, Tlr2, Crp

Caption: Mechanisms of interaction between gut microbiota and ICI-related colitis. On the basis of the known interaction between gut microbiota and IRC, the main mechanisms included direct effect, metabolites, cytokines, and immune cells. For protective bacteria, the pro-inflammatory pathways like IL-1b and TNF-a are inhibited, together with promoted anti-inflammatory pathways including IL-10, Th17 cells, and Treg cells. They also modulate the differentiation of T cells through vitamin B and tricarboxylic acid cycle. Butyrate produced by bacteria exerts anti-inflammatory effect via various aspect like consolidating tight junction, inducing IL-10 and suppressing NF-κB. As for harmful bacteria, they secrete some enzymes to destruct mucin and enhance the pro-inflammatory pathway like IL-6, TNF-a, CRP, and antigen production. TCA, tricarboxylic acid; NF-kB, nuclear factor kappa B; TLR, toll-like receptor; TNF-a, tumor necrosis factor-a; IL, interleukin; CRP, C-reactive protein.
Paper: Interaction between gut microbiota and immune checkpoint inhibitor-related colitis. Guanzhou Zhou, et al. Front Immunol. 2022;13:1001623. PMC9648670, F1
Pathway figure: Interaction between gut microbiota and immune checkpoint inhibitor-related colitis
